D-alanine biosynthesis in Streptococcus gordonii (strain Challis / ATCC 35105 / BCRC 15272 / CH1 / DL1 / V288)

Class: Amino-acid biosynthesis

Sub-pathway: D-alanine from L-alanine
Step 1 of 1: Alanine racemase, gene alr (SGO_0418), UniProt A8AVC4, EC 5.1.1.1
  L-alanine = D-alanine [RHEA:20249]
  Cofactors: pyridoxal 5'-phosphate
  Evidence for the pathway: by sequence model
